MNXR114774: acetyl-CoA:2-aminoethylphosphonate N-acetyltransferase

Reaction: acetyl-CoA + (2-aminoethyl)phosphonate = (2-acetamidoethyl)phosphonate + H(+) + CoA
Mass and charge balanced.
EC numbers: 2.3.1.280 ((aminoalkyl)phosphonate N-acetyltransferase); 2.3.1.dd

The same reaction in each source database:
- KEGG R11479 (acetyl-CoA:2-aminoethylphosphonate N-acetyltransferase): Acetyl-CoA + 2-Aminoethylphosphonate <=> 2-Acetamidoethylphosphonate + CoA
- MetaCyc RXN-17962: (2-aminoethyl)phosphonate + acetyl-CoA => (2-acetamidoethyl)phosphonate + coenzyme A + 2 H+
- Rhea 58052: (2-aminoethyl)phosphonate + acetyl-CoA = (2-acetamidoethyl)phosphonate + CoA + H(+)
- ModelSEED rxn41700: Acetyl-CoA + Ciliatine = CoA + H+ + (2-acetamidoethyl)phosphonate
